Pathway figure: S100A16 promotes acute kidney injury by activating HRD1-induced ubiquitination and degradation of GSK3B and CK1A
Paper: S100A16 promotes acute kidney injury by activating HRD1-induced ubiquitination and degradation of GSK3β and CK1α. Yifei Sun, et al. Cell Mol Life Sci. 2022;79(3):184. PMC8918193, F7
Text mining of the figure suggests these Homo sapiens genes: APC, GSK3B, CTNNB1, S100A16, HGF

Caption: The Wnt/β-catenin signaling activation induced by S100A16–HRD1–GSK3β/CK1α pathway in renal fibroblasts under IRI condition promotes the occurrence of AKI. Schematic diagram shows the increased expression of S100A16 in fibroblasts during renal ischemia and hypoxia. The expression of the E3 ubiquitin ligase HRD1 is elevated, and the members of β-catenin degradation complex, GSK3β and CK1α, are destroyed via the ubiquitin–proteasome pathway, thereby promoting the accumulation of β-catenin and its transfer to the cell nucleus. Activation of the Wnt/β-catenin signaling pathway then inhibits the transcription of the downstream HGF that secreted by fibroblasts, and this procedure eventually leads to unrepairable kidney injury and renal dysfunction
